EC 2.7.1.35, pyridoxal kinase (SABIO-RK enzyme)
Other names: pyridoxine kinase; ATP:pyridoxal 5'-phosphotransferase; pyridoxal kinase (phosphorylating); pyridoxal 5-phosphate-kinase; pyridoxal phosphokinase
Class: Transferases > Transferring phosphorous-containing groups > Phosphotransferases with an alcohol group as acceptor

Reactions measured:
- ATP + Pyridoxal <-> ADP + Pyridoxal phosphate
- ATP + Pyridoxine <-> ADP + Pyridoxine phosphate
- ATP + Pyridoxamine <-> ADP + Pyridoxamine phosphate